YARS2
Organism: Homo sapiens
Identifier: Q9Y2Z4
Protein name: Tyrosine--tRNA ligase, mitochondrial

Regulation collected from pathway and interaction resources:
- ATF4 (Cyclic AMP-dependent transcription factor ATF-4) induces transcription of YARS2 [SIGNOR; PMID 33384352]
- QRICH1 (Transcriptional regulator QRICH1) induces transcription of YARS2 [SIGNOR; PMID 33384352]
- Binding partners, no direction known: CDC20 [HINT, IntAct, SPIKE; PMID 17353931, 33961781, 17145710]; YARS2 [DIP, HINT; PMID 17997975]

Intercellular roles and location: intracellular